NCR1: innate immunity interactions
Curated in InnateDB. Organism: Homo sapiens.

NCR1 physically associates with CD247 (physical association). anti bait coimmunoprecipitation, natural killer cell, PMID 15778339
NCR1 physically associates with FCER1G (physical association). anti bait coimmunoprecipitation, natural killer cell, PMID 15778339